Pathway figure: The metabolic network related to MANT biosynthesis from glucose in (A) E
Paper: Microbial production of methyl anthranilate, a grape flavor compound. Zi Wei Luo, et al. Proc Natl Acad Sci U S A. 2019 May 28;116(22):10749-10756. PMC6561195, F1
Possible Homo sapiens genes, matched automatically to the figure's text: FLVCR1, TCFL5, MET, AHCY, PAEP, PTS, ACSM3, TKT, SHPK

Caption: The metabolic network related to MANT biosynthesis from glucose in (A) E. coli and (B) C. glutamicum, as well as metabolic engineering strategies employed in this study. Abbreviations: ANT, anthranilate; ASP, l-aspartate; CHA, chorismate; DAHP, 3-deoxy-d-arabinoheptulosonate 7-phosphate; DHQ, 3-dehydroquinate; DHS, 3-dehydroshikimate; E4P, erythrose 4-phosphate; EPSP, 5-enolpyruvyl-shikimate 3-phosphate; G6P, glucose 6-phosphate; Gln, glutamine; Glu, glutamate; HCYS, l-homocysteine; ILE, isoleucine; l-PHE, l-phenylalanine; l-TRP, l-tryptophan; l-TYR, l-tyrosine; MANT, methyl anthranilate; MET, l-methionine; PCA, protocatechuate; PEP, phosphoenolpyruvate; PPP, pentose phosphate pathway; PRANT, N-(5-phosphoribosyl)-anthranilate; PTS, phosphotransferase system; PYR, pyruvate; QA, quinate; S3P, shikimate-3-phosphate; SAH, S-adenosyl-l-homocysteine; SAM, S-adenosyl-l-methionine; SER, l-serine; SHK, shikimate; SRH, S-ribosyl-l-homocysteine; TCA, tricarboxylic acid cycle. Genes that encode enzymes: ppsA, PEP synthetase; pykF, PYR kinase I; pykA, PYR kinase II; tktA, transketolase I; aroGfbr, feedback-inhibition resistant mutant of DAHP synthase; aroB, DHQ synthase; aroD, DHQ dehydratase; aroE and ydiB, SHK dehydrogenase; aroK, SHK kinase I; aroL, SHK kinase II; aroA, 3-phosphoshikimate-1-carboxyvinyltransferase; aroC, CHA synthase; tyrA and pheA, TyrA and PheA subunits of CHA mutase, respectively; trpEfbr and trpD, ANT synthase component I (feedback inhibition-resistant mutant) and II, respectively; glnA, Gln synthetase; cysEfbr, SER acetyltransferase (feedback inhibition-resistant mutant); metAfbr, homoserine O-succinyltransferase (feedback inhibition-resistant mutant); luxS, S-ribosylhomocysteine lyase; mtn, 5′-methylthioadenosine/S-adenosylhomocysteine nucleosidase; metK, MET adenosyltransferase; aamt1, ANT methyltransferase1; pgi, G6P isomerase; zwf, G6P 1-dehydrogenase; tkt, transketolase; hdpA, dihydroxyacetone phosphate phosphatase; qsuB, DHS dehydratase; qsuD, QA/SHK dehydrogenase; metB, cystathionine-γ-synthase; sahH, SAH hydrolase; mcbR and Ncgl2640, transcriptional regulator. The solid arrows indicate single metabolic reaction, and the dashed arrows indicate multiple reactions. Overexpressed genes are marked in red, and red X indicates gene deletions. In situ two-phase extractive cultivation process is schematically illustrated, in which the MANT produced in the aqueous phase is extracted into the organic phase.
